CXCL8
Type: protein
Organism: Homo sapiens
Identifier: P10145
Protein name: Interleukin-8

Curated causal relations that act on it:
S (Spike glycoprotein, Severe acute respiratory syndrome-related coronavirus) up-regulates the quantity of CXCL8 (indirect).
  Evidence (PMID 17412287; Homo sapiens, macrophage): The ability of S-protein to induce TNF-a

AP1 (complex: FOS, JUN) increases the expression of CXCL8 by transcriptional regulation (indirect).
  Evidence (PMID 32446778; Homo sapiens): The up-regulation of the CXCL8 gene expression, could be due to a direct effect of the virus at the cellular level. Indeed, intestinal and lung cells lines infected by SARS-CoV, promptly increase their secretion of CXCL8 [88]. This observation would fit with the notion that the expression of CXCL8 is dependent on the tran-scription factor Activator protein 1 (AP-1), which was shown to bestrongly up-regulated by SARS-CoV

CRP (C-reactive protein) increases the expression of CXCL8 by transcriptional regulation (indirect).
  Evidence (PMID 26961257; Homo sapiens, retinal pigment epithelium cell): In this study, we provide mechanistic insight into how CRP contributes to the development of AMD. In particular, we show that monomeric CRP (mCRP) but not the pentameric form (pCRP) upregulates IL-8 and CCL2 levels in retinal pigment epithelial cells. Further, we show that complement factor H (FH) binds mCRP to dampen its proinflammatory activity. FH from AMD patients carrying the "risk" His402 polymorphism displays impaired binding to mCRP, and therefore proinflammatory effects of mCRP remain unrestrained.

ELF4 (ETS-related transcription factor Elf-4) increases the expression of CXCL8 by transcriptional regulation (indirect).
  Evidence (PMID 14625302; Homo sapiens, neutrophil, T-lymphocyte): Myeloid elf1-like factor is a potent activator of interleukin-8 expression in hematopoietic cells

ERBB2 (Receptor tyrosine-protein kinase erbB-2) increases the expression of CXCL8 by transcriptional regulation (indirect).
  Evidence (PMID 24041156; Homo sapiens): Direct activation or auto-activation of HER2 can increase IL-8 expression which can further activate CXCR1/2 signaling via a paracrine or autocrine route or both.

MDK (Midkine) increases the expression of CXCL8 by transcriptional regulation (indirect).
  Evidence (PMID 20431265; Homo sapiens): The endothelial cells secrete MK, which acts on smooth muscle cells and induces production of factors including IL8. IL8 then acts on the endothelial cells and promotes their growth. Thus, MK plays a key role in the interaction between epithelial cells and mesenchymal cells.

NfKb-p65/p50 (complex: NFKB1, RELA) increases the expression of CXCL8 by transcriptional regulation (indirect).
  Evidence (PMID 19185596; Homo sapiens): S protein is a ligand for human TLR2. S protein utilizes toll-like receptor 2(TLR 2) to increase IL-8 production.Our results show that SARS S protein in a soluble form increased IL-8 production through hTLR2 ligand interaction. we have provided evidence that S protein induces IL-8 in PBMC in vitro and in THP-1 cells. The ability of S protein to increase IL-8 mRNA was mediated by activation of NF-κB possibly via TLR2 ligand and could be inhibited by the NF-κB inhibitor TPCK. The ability to detect elevated NF-κB transcription factor activity in the nucleus in response to S protein suggests that this most likely occurs by the mechanism of induction. Moreover increased secretion of IL-8 and IL-6 cytokines indicated that levels of proinflammatory mediators could be enhanced by S protein interaction with monocyte macrophages and could stimulate NK, neutrophil and monocyte migration to the site of infection.

hsa-miR-23a-5p (microRNA) represses the expression of CXCL8 by post transcriptional regulation.
  Evidence (PMID 26314966; Homo sapiens, CNE-2 cell): Our previous study has confirmed that IL-8 is the direct target of miR-23a in NPC cells.  our results demonstrated that upregulation of miR-23a increased NPC cell radiosensitivity through targeting IL-8.

hsa-miR-520b-3p (microRNA) represses the expression of CXCL8 by post transcriptional regulation.
  Evidence (PMID 21343296; Homo sapiens): Overall, these data strongly suggest that the IL-8 gene is a direct target of miR-520b and is involved in breast cancer cell migration.   We then confirmed that the 3 UTR of IL-8 is a target of miR-520b

ERG (Transcriptional regulator ERG) represses the expression of CXCL8 by transcriptional regulation (indirect).
  Evidence (PMID 19359602; Homo sapiens, HUVEC cell): ERG can inhibit the activity of the IL-8 promoter in a dose dependent manner.